Organism: Ralstonia solanacearum GMI1000
Source: RegPrecise 3
Regulator type: Transcription factor
Size: 1 genes in 1 operons
Method: comparative genomics reconstruction; positions are relative to the first gene's start codon

Regulated operons:
- RSc0598. Site: ACAGATACAGACGG-(11)-ACCGTAACAGATGA-(10)-TGCCCTGCTCTGGT-(10)-ACGTCTGTGTCTGT at -137 (score 20.5). Genes: RSc0598 (RS04847): hypothetical protein.

Regulon: H16_A0970 regulon
Regulator family: GntR/MocR
Regulator locus tag: RS04846
Regulog: H16_A0970 - Ralstonia
